Enzyme: alcohol dehydrogenase (NADP+)
EC 1.1.1.2
Class: Oxidoreductases > Acting on the CH-OH group of donors > With NAD+ or NADP+ as acceptor
Systematic name: alcohol:NADP+ oxidoreductase
Also called: aldehyde reductase (NADPH2); NADP-alcohol dehydrogenase; NADP+-aldehyde reductase; NADP+-dependent aldehyde reductase; NADPH-aldehyde reductase; NADPH-dependent aldehyde reductase; nonspecific succinic semialdehyde reductase; ALR 1; low-Km aldehyde reductase; high-Km aldehyde reductase; alcohol dehydrogenase (NADP)

Reaction:
* an alcohol + NADP+ = an aldehyde + NADPH + H+

Reactions in KEGG:
* L-Gulonate + NADP+ <=> D-Glucuronate + NADPH + H+ (R01481)
* (R)-Mevalonate + NADP+ <=> Mevaldate + NADPH + H+ (R02247)
* Primary alcohol + NADP+ <=> Aldehyde + NADPH + H+ (R00625)
* Ethanol + NADP+ <=> Acetaldehyde + NADPH + H+ (R00746)
* Glycerol + NADP+ <=> D-Glyceraldehyde + NADPH + H+ (R01041)
* 6-Hydroxyhexanoic acid + NADP+ <=> Adipate semialdehyde + NADPH + H+ (R05231)
* Alcohol + NADP+ <=> Aldehyde + NADPH + H+ (R07328)

Substrates:
* alcohol; NADP+

Products:
* aldehyde; NADPH; H+

Pathways:
* Glycolysis / Gluconeogenesis (map00010)
* Pentose and glucuronate interconversions (map00040)
* Ascorbate and aldarate metabolism (map00053)
* Glycerolipid metabolism (map00561)
* Pyruvate metabolism (map00620)
* Caprolactam degradation (map00930)
* Metabolic pathways (map01100)
* Biosynthesis of secondary metabolites (map01110)
* Microbial metabolism in diverse environments (map01120)

Comment:
* A zinc protein. Some members of this group oxidize only primary alcohols; others act also on secondary alcohols. May be identical with EC 1.1.1.19 (L-glucuronate reductase) and EC 1.1.1.55 [lactaldehyde reductase (NADPH)]. Re-specific with respect to NADPH.

Orthologs:
* alcohol dehydrogenase (NADP+) (yahK, K13979): E. coli yahK
* alcohol/geraniol dehydrogenase (NADP+) (ahr, K12957): E. coli ahr
* alcohol dehydrogenase (NADP+) (AKR1A1, adh, K00002): human AKR1A1; budding yeast ADH7, ADH6; Arabidopsis AKR4C10, AT5G01670

History:
* EC 1.1.1.2 created 1961

References:
* Bosron WF and Prairie RL. Triphosphopyridine nucleotide-linked aldehyde reductase. I. Purification and properties of the enzyme from pig kidney cortex. J Biol Chem 247:4480-5 (1972) PMID:4402936
* DeMoss R. Triphosphopyridine nucleotide-specific ethanol dehydrogenase from Leuconostoc mesenteroides. Bacteriol Proc 81 (1953)
* Reeves RE et al. Nicotinamide-adenine dinucleotide phosphate-dependent alcohol dehydrogenase. Enzyme from Entamoeba histolytica and some enzyme inhibitors. Int J Biochem 2:55-64 (1971)
* Tabakoff B and Erwin VG. Purification and characterization of a reduced nicotinamide adenine dinucleotide phosphate-linked aldehyde reductase from brain. J Biol Chem 245:3263-8 (1970) PMID:4393513
